KAT5: innate immunity interactions
Curated in InnateDB. Organism: Homo sapiens.

- BRD8 physically interacts with KAT5 (physical interaction). tandem affinity purification, epithelial cell, cervical cancer cell line, PMID 14966270
- Complex of 3 interactors (physical association). two hybrid, PMID 11416127; anti tag coimmunoprecipitation, fibroblast, kidney, PMID 11416127; affinity chromatography technology, PMID 11416127
- ING3 physically interacts with KAT5 (physical interaction). tandem affinity purification, epithelial cell, cervical cancer cell line, PMID 14966270; anti tag coimmunoprecipitation, embryonic kidney cell line, PMID 14966270
- KAT5 interacts with RUVBL1 (physical association). tandem affinity purification, epithelial cell, cervical cancer cell line, PMID 14966270; coimmunoprecipitation, PMID 15829968
- KAT5 physically interacts with ACTL6A (physical interaction). tandem affinity purification, epithelial cell, cervical cancer cell line, PMID 14966270
- KAT5 physically interacts with DMAP1 (physical interaction). tandem affinity purification, epithelial cell, cervical cancer cell line, PMID 14966270
- KAT5 physically interacts with EP400 (physical interaction). tandem affinity purification, epithelial cell, cervical cancer cell line, PMID 14966270
- KAT5 physically interacts with EPC1 (physical interaction). tandem affinity purification, epithelial cell, cervical cancer cell line, PMID 14966270
- KAT5 physically interacts with EPC2 (physical interaction). tandem affinity purification, epithelial cell, cervical cancer cell line, PMID 14966270
- KAT5 physically interacts with ESR1 (physical interaction). anti tag coimmunoprecipitation, kidney cell line, PMID 17418098; two hybrid, PMID 11591700
- KAT5 physically interacts with MEAF6 (physical interaction). tandem affinity purification, epithelial cell, cervical cancer cell line, PMID 14966270
- KAT5 physically interacts with RUVBL2 (physical interaction). tandem affinity purification, epithelial cell, cervical cancer cell line, PMID 14966270
- MORF4L1 physically interacts with KAT5 (physical interaction). tandem affinity purification, epithelial cell, cervical cancer cell line, PMID 14966270
- RELA interacts with KAT5 (physical association). anti tag coimmunoprecipitation, epithelial cell, embryonic kidney cell line, PMID 22249179; affinity chromatography technology, PMID 22249179
- TRIM23 interacts with KAT5 (physical association). two hybrid, PMID 25416956
- TRRAP physically interacts with KAT5 (physical interaction). tandem affinity purification, epithelial cell, cervical cancer cell line, PMID 14966270
- YEATS4 physically interacts with KAT5 (physical interaction). tandem affinity purification, epithelial cell, cervical cancer cell line, PMID 14966270